ppm1e (ZFIN:ZDB-GENE-070326-2)
GO-CAM causal activity model. Organism: Danio rerio.

Annotated activities:
- ppm1e acts causally upstream of or within dephosphorylation [direct assay: PMID 17169323]
Other statements:
- ppm1e (located in nucleus) [direct assay: PMID 17169323]